# probable pili assembly chaperone (PA0499)

Organism: Pseudomonas aeruginosa PAO1
Location: Periplasmic
General function: pilus organization, chaperone-mediated protein folding, cell wall organization

## Gene Ontology
Component: outer membrane-bounded periplasmic space
Process: pilus organization; chaperone-mediated protein folding; cell wall organization